Omega-9 and other fatty acids [cells] (Omega-9andotherfattyacids_cells)
============================================================

LIPID MAPS Pathway Editor map (mouse macrophage lipidomics).

Lauric acid => Myristic acid; enzyme: Elovl6/Fasn/Gpsn2
Myristic acid => Palmitic acid; enzyme: Elovl6/Fasn/Gpsn2
Palmitic acid => Stearic acid; enzyme: Elovl6/Fasn/Gpsn2
Stearic acid => Arachidic acid; enzyme: Elovl6/Fasn/Gpsn2
Arachidic acid => Behenic acid; enzyme: Elovl6/Fasn/Gpsn2
Behenic acid => Lignoceric acid; enzyme: Elovl6/Fasn/Gpsn2
Lignoceric acid => Cerotic acid; enzyme: Elovl6/Fasn/Gpsn2
Palmitic acid => 9Z-palmitoleic acid; enzyme: Scd1/Scd2/Scd3
Stearic acid => Oleic acid; enzyme: Scd1/Scd2
Oleic acid => 9-eicosaenoic acid; enzyme: Elovl6/Fasn/Gpsn2
9-eicosaenoic acid => cis-erucic acid; enzyme: Elovl6/Fasn/Gpsn2
cis-erucic acid => cis-selacholeic acid; enzyme: Elovl6/Fasn/Gpsn2
Oleic acid => 6,9-octadecenoic acid; enzyme: Fads2
6,9-octadecenoic acid => 8,11-eicosadienoic acid; enzyme: Elovl5/Fasn/Gpsn2
8,11-eicosadienoic acid => 5,8,11-eicosatrienoic acid; enzyme: Fads1